Regulated operon: dinB
Organism: Bacillus subtilis 168
Source: DBTBS 4.1

Genes
Genes Synonyms Direction Genome position Function COG ID
dinB
- 608246..608764 COG2318S

Operon evidence: Genome analysis
Reference: Cheo DL, et al. (1991)

Promoters

Binding factor Regulation Location Absolute position Binding seq.(cis-element) Experimental evidence
LexA Negative ND 608801..608824 ACATAAGAACTCATGTTCGTGTAT Cheo DL, et al. (1991): DB RG
Lovett CM Jr, et al (1993): GS
Miller MC, et al. (1996): GS
Winterling KW, et al. (1998): GS
Au N, et al. (2005): GS AR DB
Groban ES, et al. (2005): GS

Terminator

Terminator sequence Absolute position Position from stop codon Free energy [kcal/mol] Downstream of
AAAAAGCGGCTCCCTAAATGGAGCCGCTTTTTCGGGAAATA
     >>>>>>>>      <<<<<<<<
608220..608241
5..26
-17.8
dinB
